# (Gal)1 (GlcNAc)3 (LFuc)1 (Man)3 (Asn)1
KEGG glycan G10773

Properties:
* Mass: 1404.3 (Asn)
* Composition: (Gal)1 (GlcNAc)3 (LFuc)1 (Man)3 (Asn)1

Cross-references:
* CCSD
* :
* 5091
* 7793
* 7794
* 7795
* GlyTouCan:
* G61334IA
* JCGGDB:
* JCGG-STR025521

References:
* Olczak M and Watorek W. Structural analysis of N-glycans from human neutrophil azurocidin. Biochem Biophys Res Commun 293:213-9 (2002) PMID:12054586
